Caption: Fig. 7. Respiratory and photosynthetic electron transport pathways in R.sphaeroides and model for redox sensing and signal transduction. The solid and dotted arrows demonstrate the electron and signal flows, respectively. The red arrows indicate the photosynthetic cyclic electron transport pathway. The thickness of the arrow indicates the presumptive relative contribution of cytochromes c2 and cy to channel electrons from the bc1 complex to the cbb3 oxidase. The ‘+’ sign indicates the activation of genes. Abbreviations: Q-pool, ubiquinone pool; bc1, cytochrome bc1 complex; C2, soluble cytochrome c2; Cy, membrane-bound cytochrome cy; aa3, aa3-type cytochrome c oxidase; RC, photochemical reaction center; Qox and Qxt, two quinol oxidases; PS, photosynthesis; fix, fixation; hv, light; red, reduced form.
Paper: Redox signaling: globalization of gene expression. Jeong-Il Oh, et al. EMBO J. 2000 Aug 15;19(16):4237-4247. PMC302043, F7
Pathway figure: Redox signaling: globalization of gene expression
